superoxide (Homo sapiens): relations recorded in Recon X
Pathway Commons derived these pairs by rule from the database's reactions. Any PMIDs belong to those reactions, and may not test the pair.

superoxide is produced from 11-peroxy-5Z,8Z,12E,14Z-eicosatetraenoate [PMID 2123555]; 9-peroxy-5Z,7E,11Z,14Z-eicosatetraenoate [PMID 2123555]; N-gamma-Acetyl-N-2-Formyl-5-Methoxykynurenamine [PMID 12044950].
superoxide is used to produce 11-peroxy-5Z,8Z,12E,14Z-eicosatetraenoate [PMID 2123555]; 9-peroxy-5Z,7E,11Z,14Z-eicosatetraenoate [PMID 2123555]; N-gamma-Acetyl-N-2-Formyl-5-Methoxykynurenamine [PMID 12044950]; dehydroascorbide(1-); hydrogen peroxide [PMID 166094, 199619, 210504, 1332049, 1668270, 1904126 and 25 more].
superoxide reacts with L-ascorbate; arachidonate [PMID 2123555]; docosahexaenoate [PMID 10694406]; melatonin [PMID 12044950].